Drug: Lasmiditan (USAN/INN)
KEGG drug D10338

Properties
Formula: C19H18F3N3O2
Exact mass: 377.1351
Mol weight: 377.36

Efficacy
Antimigraine, Hydroxytryptamine receptor agonist

Targets
HTR1F

Pathways of the targets
Neuroactive ligand-receptor interaction (hsa04080)
Serotonergic synapse (hsa04726)

Classification
Anatomical Therapeutic Chemical (ATC) classification > N NERVOUS SYSTEM > N02 ANALGESICS > N02C ANTIMIGRAINE PREPARATIONS > N02CC Selective serotonin (5HT1) agonists > N02CC08 Lasmiditan
Target-based classification of drugs > G Protein-coupled receptors > Rhodopsin family > Serotonin > HTR1F

Comment
Treatment of acute migraine
ATC code: N02CC08
Chemical structure group: DG01332
Product (DG01332): D10424<JP/US>

Cross-references
CAS: 439239-90-4
PubChem: 172232432
PDB-CCD: 05X[PDBj]
